NR5A1 (nuclear receptor subfamily 5 group A member 1)
Homo sapiens, CollecTRI

Content: signed transcription factor to target gene interactions collected from curated and text-mined resources

Activated targets (31):
- AMH (anti-Mullerian hormone): ExTRI, NTNU curated, TFactS, TRRUST; PMID 10446911, 10677509, 10741423, 11259267, 11518812, 12151099, 12732652, 12907682, 12917325, 13678390, 15383177, 15829514 and 4 more
- AMHR2 (anti-Mullerian hormone receptor type 2): ExTRI, GEREDB, TFactS; PMID 12724325, 14656482
- CGA (glycoprotein hormones, alpha polypeptide): ExTRI, NTNU curated; PMID 12193378, 12920232, 14596681
- CITED2 (Cbp/p300 interacting transactivator with ED-rich tail 2): ExTRI, TRRUST; PMID 18984668, 19457926
- CNR1 (cannabinoid receptor 1): GEREDB; PMID 18511494
- CYP11A1 (cytochrome P450 family 11 subfamily A member 1): ExTRI, NTNU curated, TFactS, TRRUST; PMID 10459866, 11057754, 11325530, 11328860, 11427738, 11463852, 11932209, 12101186, 12145340, 12530663, 15026180, 15289436 and 10 more
- CYP11B1 (cytochrome P450 family 11 subfamily B member 1): ExTRI, TFactS, TRRUST; PMID 11014212, 11932209, 12915995, 14645496, 22079243
- CYP17A1 (cytochrome P450 family 17 subfamily A member 1): ExTRI, NTNU curated, TRRUST; PMID 10098601, 10847589, 11145739, 11749720, 11932209, 12530662, 12765518, 12943735, 15767781, 16271033, 16887917, 17053042 and 14 more
- CYP19A1 (cytochrome P450 family 19 subfamily A member 1): DoRothEA-A, ExTRI, HTRI, NTNU curated, SIGNOR, TFactS, TRRUST; PMID 10375033, 10593363, 10731122, 11427738, 12213901, 12865342, 14736734, 16547409, 16621513, 17192407, 17331471, 17394235 and 20 more
- CYP21A2 (cytochrome P450 family 21 subfamily A member 2): TFactS
- DGKQ (diacylglycerol kinase theta): ExTRI, GOA, NTNU curated; PMID 17664281, 23610160
- FSHR (follicle stimulating hormone receptor): ExTRI, NTNU curated, TFactS, TRRUST; PMID 11328853, 12021044, 21734262
- GNRHR (gonadotropin releasing hormone receptor): ExTRI, TFactS; PMID 11158337, 16613990, 17293441, 9002645, 9607816
- HSD3B2 (hydroxy-delta-5-steroid dehydrogenase, 3 beta- and steroid delta-isomerase 2): ExTRI, SIGNOR, TFactS, TRRUST; PMID 15615861, 15928316, 19022561, 22615892, 23874725
- INHA (inhibin subunit alpha): ExTRI, TFactS; PMID 10628748, 12732619, 12861022, 22734036, 23326390
- LHB (luteinizing hormone subunit beta): ExTRI, NTNU curated, TFactS, TRRUST; PMID 10318795, 10319325, 10478841, 10935547, 11328853, 11328855, 11518799, 11682622, 11781541, 12456803, 12700240, 14681221 and 21 more
- MC2R (melanocortin 2 receptor): DoRothEA-A, ExTRI, GEREDB, HTRI, NTNU curated, Pavlidis2021, TFactS, TRRUST; PMID 10770490, 10811295, 12851310, 15028712, 15171714, 15879363, 16857744, 17082260, 20650879, 9178747, 9607816, 9636648 and 1 more
- NR0B1 (nuclear receptor subfamily 0 group B member 1): ExTRI, TFactS, TRRUST; PMID 10446902, 11990799, 16439455, 16857744, 19188450, 7677767, 9121493, 9232190, 9658405
- NR0B2 (nuclear receptor subfamily 0 group B member 2): ExTRI, NTNU curated, TFactS; PMID 14627819
- OXT (oxytocin/neurophysin I prepropeptide): ExTRI, GEREDB, NTNU curated, TFactS; PMID 8025562, 8108428, 8713954, 9607816
- PBX1 (PBX homeobox 1): ExTRI, Pavlidis2021, TRRUST; PMID 17082260, 18984668
- POU5F1 (POU class 5 homeobox 1): ExTRI, GEREDB, NTNU curated, TFactS, TRRUST; PMID 10692469, 15831456, 17226773
- PRLR (prolactin receptor): ExTRI, GEREDB, TFactS; PMID 9162060, 9607816
- SCARB1 (scavenger receptor class B member 1): ExTRI, TFactS; PMID 10478838, 10579331, 9407090
- SOX9 (SRY-box transcription factor 9): ExTRI, Pavlidis2021; PMID 18454134, 21412441
- SREBF1 (sterol regulatory element binding transcription factor 1): GOA; PMID 23610160
- SRY (sex determining region Y): ExTRI, TFactS, TRRUST; PMID 11207191, 12606467, 19457926
- STAR (steroidogenic acute regulatory protein): ExTRI, Pavlidis2021, SIGNOR, TFactS, TRRUST; PMID 10319323, 10403575, 10499490, 10852468, 10919277, 10960482, 11111087, 11250933, 11427738, 11459805, 15129808, 16439455 and 20 more
- STARD7 (StAR related lipid transfer domain containing 7): ExTRI, TRRUST; PMID 21622533
- TES (testin LIM domain protein): ExTRI, NTNU curated; PMID 12606342, 21412441
- VNN1 (vanin 1): ExTRI, Pavlidis2021; PMID 15590666

Repressed targets (3):
- ADCY4 (adenylate cyclase 4): ExTRI, NTNU curated; PMID 18388192
- CCN3 (cellular communication network factor 3): TRRUST; PMID 17566092
- CYP11B2 (cytochrome P450 family 11 subfamily B member 2): ExTRI, SIGNOR, TRRUST; PMID 14645496, 15666827, 21169726, 21467194, 8247022

Targets with no sign in the literature, counted as activated by default (74):
- A2M (alpha-2-macroglobulin): ExTRI; PMID 9731707
- ADCYAP1 (adenylate cyclase activating polypeptide 1): ExTRI; PMID 12920232
- AFP (alpha fetoprotein): ExTRI; PMID 12865342
- AKR1B1 (aldo-keto reductase family 1 member B): ExTRI; PMID 12697720
- AKR1B10 (aldo-keto reductase family 1 member B10): ExTRI, NTNU curated; PMID 11145742
- AKR1B15 (aldo-keto reductase family 1 member B15): ExTRI; PMID 11145742
- ALAS1 (5'-aminolevulinate synthase 1): ExTRI; PMID 23024262
- ANGPT2 (angiopoietin 2): ExTRI; PMID 21163858
- APRT (adenine phosphoribosyltransferase): ExTRI; PMID 24635384
- BTK (Bruton tyrosine kinase): ExTRI; PMID 1501272
- CAMK1 (calcium/calmodulin dependent protein kinase I): ExTRI; PMID 18599618
- CCND2 (cyclin D2): ExTRI; PMID 15613482
- CD44 (CD44 molecule (IN blood group)): ExTRI; PMID 11145595
- CD86 (CD86 molecule): ExTRI; PMID 12697720, 16439455
- CREBBP (CREB binding lysine acetyltransferase): ExTRI; PMID 10770490, 23358192, 9468515
- CTLA4 (cytotoxic T-lymphocyte associated protein 4): ExTRI; PMID 10343283, 12920232, 14596681, 8636081
- CYB5A (cytochrome b5 type A): ExTRI, NTNU curated; PMID 15831526
- CYP1B1 (cytochrome P450 family 1 subfamily B member 1): ExTRI; PMID 16567417
- CYP26B1 (cytochrome P450 family 26 subfamily B member 1): ExTRI; PMID 21757499
- CYP2B6 (cytochrome P450 family 2 subfamily B member 6): ExTRI, NTNU curated, TRRUST; PMID 10731122, 12943735, 15666827, 7789992, 8395654, 9099900, 9973254
- DDX20 (DEAD-box helicase 20): ExTRI; PMID 18258677
- DHH (desert hedgehog signaling molecule): ExTRI; PMID 15829514
- ESRRG (estrogen related receptor gamma): ExTRI; PMID 11705994
- FATE1 (fetal and adult testis expressed 1): ExTRI; PMID 17761949
- FDX1 (ferredoxin 1): ExTRI; PMID 23435367
- FDXR (ferredoxin reductase): ExTRI; PMID 24321386
- FOXL2 (forkhead box L2): ExTRI; PMID 20650879
- FSHB (follicle stimulating hormone subunit beta): ExTRI, NTNU curated; PMID 12697699, 12730328, 23536856, 23754802, 9514159, 9570145
- GDNF (glial cell derived neurotrophic factor): ExTRI; PMID 23559339
- GLB1 (galactosidase beta 1): ExTRI; PMID 9232190
- GNRH1 (gonadotropin releasing hormone 1): ExTRI; PMID 11328855
- GRIN2C (glutamate ionotropic receptor NMDA type subunit 2C): ExTRI, NTNU curated; PMID 10336677
- HJV (hemojuvelin BMP co-receptor): ExTRI; PMID 21832074
- HP (haptoglobin): ExTRI; PMID 11861512
- HSD3B1 (hydroxy-delta-5-steroid dehydrogenase, 3 beta- and steroid delta-isomerase 1): TRRUST; PMID 23530236
- HSPA4 (heat shock protein family A (Hsp70) member 4): ExTRI; PMID 11976953
- INSL3 (insulin like 3): ExTRI, TRRUST; PMID 16006031, 16237153, 16467267, 23530236, 9605933
- LBP (lipopolysaccharide binding protein): ExTRI; PMID 21195129
- LHCGR (luteinizing hormone/choriogonadotropin receptor): ExTRI; PMID 23754802
- LIPA (lipase A, lysosomal acid type): ExTRI, NTNU curated; PMID 21081692
- LIPE (lipase E, hormone sensitive type): ExTRI; PMID 21081692
- LTF (lactotransferrin): GEREDB; PMID 11756570
- NES (nestin): ExTRI; PMID 19147497
- NF1 (neurofibromin 1): ExTRI; PMID 11145742
- NGF (nerve growth factor): ExTRI; PMID 11749720
- NOS1 (nitric oxide synthase 1): ExTRI; PMID 12456803
- NPR1 (natriuretic peptide receptor 1): ExTRI; PMID 23435660
- NR2F2 (nuclear receptor subfamily 2 group F member 2): ExTRI; PMID 22615892
- NR5A1 (nuclear receptor subfamily 5 group A member 1): ExTRI; PMID 10231566, 10684809, 10965053, 11471148, 16574255, 22128023, 7706291, 9801462
- NR5A2 (nuclear receptor subfamily 5 group A member 2): ExTRI; PMID 23340581, 23471216, 23537609
- NRIP1 (nuclear receptor interacting protein 1): ExTRI; PMID 12782406
- PIAS1 (protein inhibitor of activated STAT 1): ExTRI; PMID 21467194
- PNRC1 (proline rich nuclear receptor coactivator 1): TRRUST; PMID 10894149
- PRKACA (protein kinase cAMP-activated catalytic subunit alpha): ExTRI; PMID 12697699, 12697703, 8825555
- PRKCG (protein kinase C gamma): ExTRI; PMID 9892016
- PRL (prolactin): ExTRI; PMID 9514159
- PTPRJ (protein tyrosine phosphatase receptor type J): ExTRI; PMID 1732738
- RAD21 (RAD21 cohesin complex component): ExTRI; PMID 8119192
- RARA (retinoic acid receptor alpha): ExTRI; PMID 12080019
- RHD (Rh blood group D antigen): ExTRI; PMID 10319325
- RLF (RLF zinc finger): ExTRI; PMID 11861512
- RNF31 (ring finger protein 31): ExTRI; PMID 22427816
- RNF4 (ring finger protein 4): ExTRI; PMID 14988433
- SCP2 (sterol carrier protein 2): ExTRI; PMID 11394644
- SF1 (splicing factor 1): ExTRI; PMID 10231566, 10811295, 12907682, 12959982, 16353668, 16595694, 17331471, 17383426, 17786540, 20207836, 21081692, 7479914 and 11 more
- SGCZ (sarcoglycan zeta): ExTRI; PMID 22593182
- SHBG (sex hormone binding globulin): ExTRI; PMID 21734262
- SHH (sonic hedgehog signaling molecule): ExTRI; PMID 21820362
- SP1 (Sp1 transcription factor): ExTRI; PMID 9013759
- SRSF1 (serine and arginine rich splicing factor 1): ExTRI; PMID 1501272
- SULT2A1 (sulfotransferase family 2A member 1): ExTRI; PMID 15388788
- TMPRSS11D (transmembrane serine protease 11D): ExTRI; PMID 15767781
- TNF (tumor necrosis factor): ExTRI; PMID 12917325
- ZNF461 (zinc finger protein 461): ExTRI; PMID 12697699
